Organism: Burkholderia orbicola (strain MC0-3)

Sub-pathway: ADP-L-glycero-beta-D-manno-heptose from D-glycero-beta-D-manno-heptose 7-phosphate
Step 4 of 4: ADP-L-glycero-D-manno-heptose-6-epimerase, gene hldD (Bcenmc03_1012), UniProt B1JXS7, EC 5.1.3.20
  ADP-D-glycero-beta-D-manno-heptose = ADP-L-glycero-beta-D-manno-heptose [RHEA:17577]
  Cofactors: NADP(+)
  Evidence for the pathway: by sequence model

Pathway: ADP-L-glycero-beta-D-manno-heptose biosynthesis (nucleotide-sugar biosynthesis) in Burkholderia orbicola (strain MC0-3).
